Zcchc17 (MGI:MGI:1919955)
Organism: Mus musculus
Type: Gene Ontology causal activity model

Annotated activities:
- Zcchc17 has RNA binding [author statement supported by traceable reference: PMID 12202495]
Other statements:
- Zcchc17 (located in nucleolus) [direct assay: PMID 12202495]
- Zcchc17 (part of cytosolic large ribosomal subunit) [direct assay: PMID 12202495]